Organism: Bacillus licheniformis DSM 13
Source: RegPrecise 3
Regulator type: Transcription factor
Regulation mode: repressor
Size: 9 genes in 2 operons
Method: comparative genomics reconstruction; positions are relative to the first gene's start codon

Regulated operons:
Operon hisZ-hisG-hisD-hisB-hisH-hisA-hisF-hisIE
  Site: CATATTAGCGAACTAAAGTA at -62 (score 5.5)
  hisZ (BLi03738): ATP phosphoribosyltransferase regulatory subunit (EC 2.4.2.17)
  hisG (BLi03737): ATP phosphoribosyltransferase catalytic subunit (EC 2.4.2.17)
  hisD (BLi03736): Histidinol dehydrogenase (EC 1.1.1.23)
  hisB (BLi03735): Imidazoleglycerol-phosphate dehydratase (EC 4.2.1.19)
  hisH (BLi03734): Imidazole glycerol phosphate synthase amidotransferase subunit (EC 2.4.2.-)
  hisA (BLi03733): Phosphoribosylformimino-5-aminoimidazole carboxamide ribotide isomerase (EC 5.3.1.16)
  hisF (BLi03732): Imidazole glycerol phosphate synthase cyclase subunit (EC 4.1.3.-)
  hisIE (BLi03731): Phosphoribosyl-AMP cyclohydrolase (EC 3.5.4.19) / Phosphoribosyl-ATP pyrophosphatase (EC 3.6.1.31)
Operon yuiF
  Site: TACATTAGCAAACTAAAGTG at -40 (score 5.8)
  yuiF (BLi03386): Histidine permease

Regulon: HisR regulon
Biological process: Histidine biosynthesis
Effector: Histidine
Regulator family: TrpR
Regulator locus tag: BLi00713
Regulog: HisR - Bacillales
